phospholipid remodeling (phosphatidylethanolamine, yeast)

Organisms with evidence: Saccharomyces cerevisiae, Saccharomyces cerevisiae S288C, Escherichia coli str. K-12 substr. MG1655
Source: MetaCyc

Identifier: PWY-7409
Pathway class: Phosphatidylethanolamine Biosynthesis
Linked pathways: 1-18:1-2-18:1-phosphatidylethanolamine -> phosphatidylethanolamine biosynthesis II; ethanolamine -> phosphatidylethanolamine biosynthesis II
Expected taxonomic range: Eukaryota

Reactions in order:
1. 1-(oleoyl)-sn-glycero-3-phosphoethanolamine + H2O => sn-glycero-3-phosphoethanolamine + oleate + H+ (EC 3.1.1.5; RXN-15035)
   enzyme: lyso-phosphatidylethanolaminelipase [Saccharomyces cerevisiae], encoded by PLB2 (YMR006C); inhibited by Fe3+, Al3+, Mg2+
   enzyme: lyso-phosphatidylethanolaminelipase [Saccharomyces cerevisiae], encoded by PLB1 (YMR008C); activated by melittin, dodecyl sulfate, Triton X-100; inhibited by Ca2+, Mg2+, Al3+, Fe3+
   follows step 2
2. 1-18:1-2-18:1-phosphatidylethanolamine + H2O => 1-(oleoyl)-sn-glycero-3-phosphoethanolamine + oleate + H+ (EC 3.1.1.4; RXN-15067)
   enzyme: phospholipase A2 [Saccharomyces cerevisiae], encoded by TGL4 (YKR089C)
   follows step 3
3. oleoyl-CoA + 1-(oleoyl)-sn-glycero-3-phosphoethanolamine <=> 1-18:1-2-18:1-phosphatidylethanolamine + coenzyme A (EC 2.3.1.23; RXN-15036)
   enzyme: oleoyl-CoA:lysophosphatidylethanolamine acyltransferase [Saccharomyces cerevisiae], encoded by TGL3 (YMR313C); inhibited by Zn2+, Cu2+
   enzyme: acyl-CoA:lyso-phosphatidylethanolamine acyltransferase [Saccharomyces cerevisiae], encoded by ALE1 (YOR175C); inhibited by Zn2+
   enzyme: acyl-CoA:lyso-phosphatidylethanolamine acyltransferase [Saccharomyces cerevisiae], encoded by ALE1 (A9EDP4)
4. sn-glycero-3-phosphoethanolamine + H2O => sn-glycerol 3-phosphate + ethanolamine + H+ (EC 3.1.4.46, 3.1.4.2; RXN-14160)
   enzyme: glycerophosphodiester phosphodiesterase [Saccharomyces cerevisiae], encoded by GDE1 (YPL110C)
   enzyme: L-1-glycerophophorylethanolamine phosphodiesterase [Escherichia coli], encoded by ugpQ (b3449); cofactors: Mg2+; located in cytosol
   follows step 1

Genes (7): PLB2, PLB1, TGL4, TGL3, ALE1, GDE1, ugpQ
